MNXR154201: Transport of Acetyl Homoserine, Extracellular

Reaction: Acetylhomoserine [side 1] = Acetylhomoserine [side 2]
Mass and charge balanced. Transport between compartments.
Compounds:
- Acetylhomoserine (MNXM1092512; biggM:achom__L)

The same reaction in each source database:
- BiGG ACHOMte (Transport of Acetyl Homoserine, Extracellular): Acetylhomoserine [extracellular] = Acetylhomoserine [cytosol]
- BiGG ACHOMtm (Transport of Acetyl Homoserine, Intracellular): Acetylhomoserine [cytosol] = Acetylhomoserine [mitochondrion]
- BiGG EX_achom__L_e (Exchange of Acetyl Homoserine): Acetylhomoserine [model boundary] = Acetylhomoserine [extracellular]
